A human gene variant entry

Variations:
* mutations; OmimVar: 601019

Networks:
* Neuroactive ligand signaling (nt06544)

Diseases:
* Glycine encephalopathy with normal serum glycine (H02419)

Name of this variant: SLC6A9 mutation
KEGG variant 6536v1, Homo sapiens
Type: Loss of function
Gene: SLC6A9  sodium- and chloride-dependent glycine transporter 1 isoform 2

References:
* Kurolap A et al. Loss of Glycine Transporter 1 Causes a Subtype of Glycine Encephalopathy with Arthrogryposis and Mildly Elevated Cerebrospinal Fluid Glycine. Am J Hum Genet 99:1172-1180 (2016) doi:10.1016/j.ajhg.2016.09.004
